A lipid-related gene of Saccharomyces cerevisiae S288c (LIPID MAPS Proteome Database).

GO function: ARF guanyl-nucleotide exchange factor activity (IDA)
GO process: exocytosis (IGI); positive regulation of ARF protein signal transduction (IDA); positive regulation of GTPase activity (IDA); vesicle-mediated transport (IGI)
GO component: Golgi membrane (IDA)
Domains: Pleckstrin homology domain; Sec7 domain; Sec7 domain, alpha orthogonal bundle

Name of this entry: SYT1, Syt1p (Saccharomyces cerevisiae S288c).